Caption: Plant Reactome pathway features and functionalities. (A) Pathway hierarchy navigation (upper panel) and pathway diagram view (lower panel); (B) Species selector for viewing pathway projections in any of the available 106 projected plant species. (C) Species comparison feature shows curated DNA synthesis pathway in the reference species (blue color) and overlay of projected orthologous A. thaliana matches (yellow colored blocks; the complete and partial overlap respectively suggest same of different number of homologs between two species, whereas, blue boxes suggest absence of Arabidopsis homologs. (D) Baseline gene expression data for selected entity in pathway diagram served by EMBL-EBI Gene Expression Atlas (lower panel); (E) A gene-gene interaction from Bio Analytical Resource (BAR) is displayed over the A. thaliana DNA synthesis pathway that includes 247 unique interactors for five genes (upper panel) and an enlarged view of 107 interactors associated with the gene AT5G26680 is shown as spoke-and-wheel overlay (lower panel).
Paper: Gramene 2021: harnessing the power of comparative genomics and pathways for plant research. Marcela K Tello-Ruiz, et al. Nucleic Acids Res. 2021 Jan 8;49(D1):D1452-D1463. PMC7779000, F3
Pathway figure: Plant Reactome pathway features and functionalities
